Complexity of the direct and indirect effects of mTOR on signaling pathways
Mechanisms of activation of the transcription factor Nrf2 by redox stressors, nutrient cues, and energy status and the pathways through which it attenuates degenerative disease. Lauren E. Tebay, et al. Free Radic Biol Med. ;88(0 0):108-146. PMC4659505, F12

Complexity of the direct and indirect effects of mTOR on signaling pathways. Metabolic signaling through insulin receptor substrate-1 (IRS) leads to activation of PI3K and subsequent recruitment of phosphoinositide-dependent kinase-1 (PDK1) to the cell membrane. Here, PDK1 phosphorylates Akt at Thr-308, which in turn triggers phosphorylation of Akt at Ser-473 by mTORC2. Upon its activation, Akt becomes capable of inhibiting the TSC1/2 complex, leading to the stimulation of mTORC1 and its downstream targets 4EBP1 and p70S6K1. The resulting stimulation of p70S6K1 activity can then cause negative feedback of the mTOR signaling cascade at several points of the pathway. Thus, increased p70S6K1 activity can lead to phosphorylation of IRS, leading to degradation of the receptor. Active p70S6K1 also negatively regulates Akt signaling through inhibition of PDGFR and ERK/MAPK signaling. The two mTOR complexes are also able to regulate each other in an inter-complex feedback loop, as activation of p70S6K1 stimulates phosphorylation of the RICTOR subunit of mTORC2, causing a decrease in Akt signaling thorough impaired phosphorylation of Ser-473. In addition, mTORC2, via p70S6K1, also inhibits IRS, leading to a reduction in Akt signaling.

Candidate Homo sapiens genes, from OCR of the figure and alias matching: MLST8, DEPTOR, MTOR, RICTOR, PDK1, TSC2, TSC1
